Febarbamate (INN)
KEGG drug D07275

[Properties]
* Formula: C20H27N3O6
* Exact mass: 405.1900
* Mol weight: 405.44

[Efficacy]
* Muscle relaxant

[Class]
* Musculo-skeletal system agent
* DG02029  Muscle relaxant
* DG01974  Centrally acting muscle relaxant
* DG01973  Carbamate muscle relaxant

[Classification]
* Anatomical Therapeutic Chemical (ATC) classification > M MUSCULO-SKELETAL SYSTEM > M03 MUSCLE RELAXANTS > M03B MUSCLE RELAXANTS, CENTRALLY ACTING AGENTS > M03BA Carbamic acid esters > M03BA05 Febarbamate
* Drug groups > Musculo-skeletal system agent > DG02029  Muscle relaxant > DG01974  Centrally acting muscle relaxant > DG01973  Carbamate muscle relaxant

[Comment]
* Carbamate derivative
* ATC code: M03BA05

[Cross-references]
* CAS: 13246-02-1
* PubChem: 51091613
* LigandBox: D07275
* NIKKAJI: J8.096I
